Transcription factor: SMAD1 (SMAD family member 1)
Species: Homo sapiens
Database: CollecTRI
Content: signed transcription factor to target gene interactions collected from curated and text-mined resources

Activated targets (72):
- ACTA2 (actin alpha 2, smooth muscle): ExTRI, GEREDB (sign from the factor's usual mode); PMID 17525996, 20803090
- ACVR1 (activin A receptor type 1): ExTRI (sign from the factor's usual mode); PMID 17951357
- ACVRL1 (activin A receptor like type 1): GEREDB; PMID 20803090
- ALPL (alkaline phosphatase, biomineralization associated): GEREDB; PMID 11477103
- BCL2L1 (BCL2 like 1): GEREDB; PMID 11408477
- BGLAP (bone gamma-carboxyglutamate protein): ExTRI, GEREDB; PMID 12082094, 12151083
- BMP2 (bone morphogenetic protein 2): ExTRI (sign from the factor's usual mode); PMID 11585340, 11786386, 14551209, 19836350, 21471203, 22072987
- BMP7 (bone morphogenetic protein 7): ExTRI, GEREDB; PMID 17127702, 20375015
- CCN2 (cellular communication network factor 2): GEREDB; PMID 18668566, 20522428
- CDKN1A (cyclin dependent kinase inhibitor 1A): GEREDB, NTNU curated, TFactS; PMID 11786386, 19819988
- CDKN1B (cyclin dependent kinase inhibitor 1B): GEREDB (sign from the factor's usual mode); PMID 19819988
- CDX2 (caudal type homeobox 2): ExTRI, NTNU curated; PMID 18498120
- COL1A2 (collagen type I alpha 2 chain): ExTRI, NTNU curated (sign from the factor's usual mode); PMID 9886263
- CRELD2 (CRELD disulfide isomerase 2): ExTRI, NTNU curated (sign from the factor's usual mode); PMID 24019898
- CSF1 (colony stimulating factor 1): NTNU curated (sign from the factor's usual mode); PMID 16707491
- CXCL12 (C-X-C motif chemokine ligand 12): CytReg; PMID 25069965
- CXCL2 (C-X-C motif chemokine ligand 2): CytReg, ExTRI, TRRUST; PMID 17363596
- DLX3 (distal-less homeobox 3): GEREDB, TFactS; PMID 11788714
- DSG4 (desmoglein 4): ExTRI, NTNU curated (sign from the factor's usual mode); PMID 18692037
- DSPP (dentin sialophosphoprotein): TFactS; PMID 20843790
- EGF (epidermal growth factor): ExTRI (sign from the factor's usual mode); PMID 24631292
- ELAVL1 (ELAV like RNA binding protein 1): ExTRI (sign from the factor's usual mode); PMID 20018854
- EZH2 (enhancer of zeste 2 polycomb repressive complex 2 subunit): ExTRI (sign from the factor's usual mode); PMID 22072987
- FGFR1 (fibroblast growth factor receptor 1): ExTRI (sign from the factor's usual mode); PMID 22072987
- FSHB (follicle stimulating hormone subunit beta): GEREDB; PMID 20810560
- GADD45B (growth arrest and DNA damage inducible beta): TFactS; PMID 16144844
- GADD45G (growth arrest and DNA damage inducible gamma): SIGNOR; PMID 22219353
- GATA2 (GATA binding protein 2): GEREDB (sign from the factor's usual mode); PMID 17183467
- GATA3 (GATA binding protein 3): SIGNOR; PMID 22219353
- HAMP (hepcidin antimicrobial peptide): ExTRI (sign from the factor's usual mode); PMID 18026094
- HAND1 (heart and neural crest derivatives expressed 1): SIGNOR; PMID 22219353
- HEY1 (hes related family bHLH transcription factor with YRPW motif 1): ExTRI, TFactS; PMID 14597575, 14739937
- IBSP (integrin binding sialoprotein): NTNU curated, TRRUST; PMID 22492284, 23485603
- ID1 (inhibitor of DNA binding 1): ExTRI, NTNU curated, TFactS; PMID 12296825, 15331632, 18381431, 20522807
- ID2 (inhibitor of DNA binding 2): TFactS; PMID 20674548
- ID3 (inhibitor of DNA binding 3): NTNU curated, TFactS; PMID 18372118, 21056086
- IGF2 (insulin like growth factor 2): ExTRI (sign from the factor's usual mode); PMID 20029376
- IL11 (interleukin 11): CytReg; PMID 20927330
- JUNB (JunB proto-oncogene, AP-1 transcription factor subunit): GEREDB (sign from the factor's usual mode); PMID 12055092
- KRT14 (keratin 14): ExTRI (sign from the factor's usual mode); PMID 24126843
- KRT27 (keratin 27): ExTRI (sign from the factor's usual mode); PMID 22072987
- LRP5 (LDL receptor related protein 5): ExTRI (sign from the factor's usual mode); PMID 22513174
- ME3 (malic enzyme 3): ExTRI (sign from the factor's usual mode); PMID 22072987
- MMP1 (matrix metallopeptidase 1): ExTRI, NTNU curated (sign from the factor's usual mode); PMID 11502752
- MMP2 (matrix metallopeptidase 2): ExTRI, NTNU curated (sign from the factor's usual mode); PMID 19056927
- MSX2 (msh homeobox 2): ExTRI, NTNU curated, Pavlidis2021; PMID 14551209, 21471203
- MYC (MYC proto-oncogene, bHLH transcription factor): Pavlidis2021, TFactS; PMID 15576399
- MYH6 (myosin heavy chain 6): ExTRI (sign from the factor's usual mode); PMID 15911698
- MYH7 (myosin heavy chain 7): ExTRI (sign from the factor's usual mode); PMID 11352931
- NKX2-5 (NK2 homeobox 5): TFactS; PMID 14662776
- NOG (noggin): ExTRI, NTNU curated; PMID 20667911
- OLIG2 (oligodendrocyte transcription factor 2): ExTRI, NTNU curated (sign from the factor's usual mode); PMID 18682850
- PARVB (parvin beta): ExTRI (sign from the factor's usual mode); PMID 22072987
- POMC (proopiomelanocortin): ExTRI (sign from the factor's usual mode); PMID 15695370
- PPARG (peroxisome proliferator activated receptor gamma): ExTRI, NTNU curated, SIGNOR, TFactS; PMID 12589053, 16580992, 23071089
- PTK2 (protein tyrosine kinase 2): ExTRI (sign from the factor's usual mode); PMID 11585340
- RUNX1 (RUNX family transcription factor 1): ExTRI, NTNU curated; PMID 17213321
- RUNX2 (RUNX family transcription factor 2): GOA, Pavlidis2021; PMID 19664780, 24692107
- SATB2 (SATB homeobox 2): SIGNOR; PMID 22219353
- SMAD6 (SMAD family member 6): ExTRI, NTNU curated, SIGNOR; PMID 10692396, 17215250, 22072987, 22219353
- SMAD7 (SMAD family member 7): GEREDB; PMID 16436528
- SNAI2 (snail family transcriptional repressor 2): ExTRI (sign from the factor's usual mode); PMID 16179074
- SP7 (Sp7 transcription factor): GEREDB; PMID 18703512
- SPP1 (secreted phosphoprotein 1): ExTRI, GEREDB, GOA, TFactS; PMID 10625647, 14672939, 19664780, 20965237, 21276840, 21467818
- TAGLN (transgelin): TFactS; PMID 12582250
- TCF7L2 (transcription factor 7 like 2): GEREDB; PMID 20803090
- TFAP2C (transcription factor AP-2 gamma): ExTRI (sign from the factor's usual mode); PMID 22945355
- TNFRSF11B (TNF receptor superfamily member 11b): GEREDB, TRRUST; PMID 11139569, 14672939
- TNFSF11 (TNF superfamily member 11): CytReg, ExTRI, GEREDB, TFactS (sign from the factor's usual mode); PMID 11139569, 17967138
- TRAF2 (TNF receptor associated factor 2): ExTRI (sign from the factor's usual mode); PMID 19836350
- VEGFA (vascular endothelial growth factor A): ExTRI, NTNU curated; PMID 15721310
- WNT3A (Wnt family member 3A): ExTRI (sign from the factor's usual mode); PMID 16150699

Repressed targets (2):
- DPYSL2 (dihydropyrimidinase like 2): ExTRI, NTNU curated; PMID 20926379
- PDGFA (platelet derived growth factor subunit A): ExTRI, NTNU curated; PMID 22964636
